(R)-pantothenate biosynthesis in Hyphomonas neptunium (strain ATCC 15444)

Class: Cofactor biosynthesis

Sub-pathway: (R)-pantoate from 3-methyl-2-oxobutanoate
Step 1 of 2: 3-methyl-2-oxobutanoate hydroxymethyltransferase, gene panB (HNE_0771), UniProt Q0C444, EC 2.1.2.11
  (6R)-5,10-methylene-5,6,7,8-tetrahydrofolate + 3-methyl-2-oxobutanoate + H2O = 2-dehydropantoate + (6S)-5,6,7,8-tetrahydrofolate [RHEA:11824]
  Cofactors: Mg(2+)
  Location: Cytoplasm
  Evidence for the pathway: by sequence model

Sub-pathway: beta-alanine from L-aspartate
Step 1 of 1: Aspartate 1-decarboxylase, gene panD (HNE_1379), UniProt Q0C2E7, EC 4.1.1.11
  L-aspartate + H(+) = beta-alanine + CO2 [RHEA:19497]
  Cofactors: pyruvate
  Location: Cytoplasm
  Evidence for the pathway: by sequence model

Sub-pathway: (R)-pantothenate from (R)-pantoate and beta-alanine
Step 1 of 1: Pantothenate synthetase, gene panC (HNE_1126), UniProt Q0C347, EC 6.3.2.1
  (R)-pantoate + beta-alanine + ATP = (R)-pantothenate + AMP + diphosphate + H(+) [RHEA:10912]
  Location: Cytoplasm
  Evidence for the pathway: by sequence model
